Metabolic signaling pathway associated with neuronal GLUTs
The mechanisms in glucose metabolism of aging hippocampus. Rui He, et al. Ibrain. 2025;11(4). PMC12701135, F2

The metabolic signaling pathway associated with neuronal GLUTs. The canonical signaling pathway of the IR initiates with the binding of insulin. This prompts the phosphorylation of the insulin receptor substrate's phosphotyrosine binding (PTB) domain, which subsequently interacts and activates the downstream signaling molecule PI3K, leading to the phosphorylation of AKT, thereby phosphorylating AS160, promoting the translocation of GLUT4 to the cellular membrane. Elevated levels of AMP:ATP resulting from presynaptic energy stress, as well as increased neuronal activity leading to heightened Ca2+ levels, activate the local AMPK signaling pathway. Consequently, AMPK signaling facilitates the aggregation of GLUT4 at the presynaptic membrane surface by promoting its translocation. LRP1 interacts with the IR β‐subunit and modulates insulin transport and downstream neuronal effects mediated by the IR. This, influences GLUT4 translocation during signaling. Overactivation of NMDAR in response to heightened Ca2+ influx leads to the activation of nNOS, resulting in increased intracellular NO levels. This activates GC, leading to the production of cGMP, which subsequently activates cGK. This activation triggers the translocation of GLUT3 to the cell surface, facilitating glucose transport. Additionally, cGMP activation of cGKII stimulates AMPK activation, consequently enhancing GLUT3 activity. Activation of the Wnt/Ca2+ pathway promotes rapid Ca2+ movement, ultimately activating AMPK signaling and stimulating glucose uptake. AMPK, AMP‐activated protein kinase; CaMK, calmodulin‐dependent protein kinase; cGKII, cGMP‐dependent protein kinase II; cGMP, cyclic guanosine monophosphate; GC, guanylate cyclase; GLUT, glucose transporter; IR, insulin receptor; IRS, insulin receptor substrates; LRP, lipoprotein receptor‐related protein; NMDAR, NMDA receptors; nNOS, neuronal nitric oxide synthase; NO, nitric oxide; PDK1, phosphatidylinositol‐dependent protein kinase‐1; PI3K, phosphatidylinositol‐3 protein kinase; PIP3, 3,4,5‐phosphatidylinositol‐3,4,5‐trisphosphate. [Color figure can be viewed at wileyonlinelibrary.com]

Text mining of the figure suggests these Homo sapiens genes: LRP1, PDK1, GSK3B, GC
